Caption: In dextran sodium sulfate-induced colitis, activation of the common hepatic vagal branch by gut-derived proinflammatory products recruit vagal motor neurons to release acetylcholine in the colon. Enteric neurons propagate acetylcholine signalling throughout colon. Activation of muscarinic acetylcholine receptors on colonic antigen-presenting cells (APCs) promotes synthesis and release of retinoic acid, culminating in peripheral regulatory T (pTreg) cell maturation. AP, area postrema; DMV, dorsal motor nucleus of the vagus; NG, nodose ganglion; NTS, nucleus tractus solitarius.
Paper: Non-canonical cholinergic anti-inflammatory pathway in IBD. Alan de Araujo, et al. Nat Rev Gastroenterol Hepatol. ;17(11):651-652. PMC7826200, F1
Pathway figure: Non-canonical cholinergic anti-inflammatory pathway in IBD
